cambinol
Homo sapiens, Comparative Toxicogenomics Database, MeSH C510718

Cambinol affects the expression of protein:
- ABCB1, ABCC3 (PMID 29545174)

Cambinol results in decreased expression of protein:
- SIRT1, SIRT2 (PMID 29545174)

Cambinol affects the expression of mRNA:
- ABCB1 (PMID 29545174)

Cambinol results in increased expression of mRNA:
- ABCC3 (PMID 29545174)

Interactions in context:
- cambinol results in decreased expression of and results in increased acetylation of FOXO1 protein (PMID 29545174)
- cambinol results in increased expression of and results in decreased acetylation of TP53 protein (PMID 29545174)

Effects on cell and tissue processes:
- cambinol results in increased apoptotic process, in Hep G2 Cells (PMID 29545174)
- cambinol results in increased apoptotic process, in Liver, Cell Line, Tumor (PMID 29545174)
- cambinol results in decreased cell growth, in Hep G2 Cells (PMID 29545174)
- cambinol results in decreased cell growth, in Liver, Cell Line, Tumor (PMID 29545174)
- cambinol results in decreased deacetylase activity, in Hep G2 Cells (PMID 29545174)
- cambinol results in decreased deacetylase activity, in Liver, Cell Line, Tumor (PMID 29545174)
- cambinol results in decreased wound healing, spreading of cells, in Hep G2 Cells (PMID 29545174)
- cambinol results in decreased wound healing, spreading of cells, in Liver, Cell Line, Tumor (PMID 29545174)
